Equation: cytidine(49) in tRNA + S-adenosyl-L-methionine = 5-methylcytidine(49) in tRNA + S-adenosyl-L-homocysteine + H(+)
Participants:
- cytidine(49) in tRNA: GENERIC:10294; reactive part CMP residue (CHEBI:82748, position 49)
- S-adenosyl-L-methionine [S-adenosyl-L-methionine zwitterion]: CHEBI:59789; formula C15H23N6O5S, charge 1; SMILES C[S+](CC[C@H]([NH3+])C(=O)[O-])C[C@H]1O[C@@H](n2cnc3c(N)ncnc32)[C@H](O)[C@@H]1O
- 5-methylcytidine(49) in tRNA: GENERIC:10385; reactive part 5-methylcytidine 5'-phosphate residue (CHEBI:74483, position 49)
- S-adenosyl-L-homocysteine [S-adenosyl-L-homocysteine zwitterion]: CHEBI:57856; formula C14H20N6O5S, charge 0; SMILES Nc1ncnc2c1ncn2[C@@H]1O[C@H](CSCC[C@H]([NH3+])C(=O)[O-])[C@@H](O)[C@H]1O
- H(+) [hydron]: CHEBI:15378; formula H, charge 1; SMILES [H+]
Reaction SMILES (left to right): *O[C@H]1[C@@H](O)[C@H](N2C=CC(N)=NC2=O)O[C@@H]1COP(*)(=O)[O-].C[S+](CC[C@H]([NH3+])C(=O)[O-])C[C@H]1O[C@@H](N2C=NC3=C2N=CN=C3N)[C@H](O)[C@@H]1O>>*O[C@H]1[C@@H](O)[C@H](N2C=C(C)C(N)=NC2=O)O[C@@H]1COP(*)(=O)[O-].NC1=NC=NC2=C1N=CN2[C@@H]1O[C@H](CSCC[C@H]([NH3+])C(=O)[O-])[C@@H](O)[C@H]1O.[H+]
Status: approved, chemically balanced.
Specific form of: a cytidine in tRNA + S-adenosyl-L-methionine = a 5-methylcytidine in tRNA + S-adenosyl-L-homocysteine + H(+) (RHEA:61468)

Enzymes curated in Swiss-Prot (6 proteins, 6 organisms):
- Homo sapiens (Human): NSUN2 (Q08J23; physiological direction left-to-right; experimental; PMID:31276587)
- Mus musculus (Mouse): Nsun2 (Q1HFZ0; physiological direction left-to-right; experimental; PMID:22885326, PMID:23871666, PMID:31276587, PMID:31287866)
- Saccharomyces cerevisiae (strain ATCC 204508 / S288c) (Baker's yeast): NCL1 (P38205; experimental; PMID:10445884)
- Gallus gallus (Chicken): NSUN2 (Q5ZLV4; physiological direction left-to-right; by similarity)
- Xenopus laevis (African clawed frog): nsun2 (Q4V7N2; physiological direction left-to-right; by similarity)
- Xenopus tropicalis (Western clawed frog) (Silurana tropicalis): nsun2 (Q28E61; physiological direction left-to-right; by similarity)

Literature: PMID:9207014, PMID:23871666, PMID:3537724, PMID:10445884, PMID:17475914

Enzyme classification: EC 2.1.1.202, multisite-specific tRNA:(cytosine-C(5))-methyltransferase
Gene Ontology function: GO:0016428 tRNA (cytidine-N5)-methyltransferase activity
Cross-references: MetaCyc RXN-11859; KEGG R00595
Rhea entry RHEA:42952.
